NME4 (Homo sapiens): relations recorded in Comparative Toxicogenomics Database
Gene-to-gene relations here were derived automatically, often by joining two papers through a shared chemical. They need not mean that one gene acts on the other.

NME4 has its expression controlled by NOG [PMID 27188386]; TGFB1 [PMID 30165855].
NME4 is affected by 17beta-estradiol [PMID 30165855]; Copper [PMID 20971185]; N(alpha)-methyl-L-tryptophan [PMID 31054353]; Resveratrol [PMID 23557933]; acrylamide [PMID 32763439]; all-trans-retinoic acid [PMID 33167477]; atrazine [PMID 22378314]; benzo[a]pyrene [PMID 27901495]; bisphenol A [PMID 25181051, 30903817, 31601247, 37567409]; cadmium atom [PMID 24376830]; chloropicrin [PMID 26352163]; cobalt dichloride [PMID 19320972, 19376846, 22941251]; cyclosporin A [PMID 20106945, 25562108, 27989131]; dorsomorphin [PMID 27188386]; doxorubicin [PMID 29803840, 30031762]; ethyl methanesulfonate [PMID 23649840]; folic acid [PMID 16361273]; formaldehyde [PMID 23649840]; lipopolysaccharide [PMID 35953652]; methyl methanesulfonate [PMID 23649840]; methylmercury chloride [PMID 23179753, 27188386]; paclitaxel [PMID 15907983]; paracetamol [PMID 22230336]; phenylmercury acetate [PMID 26272509, 27188386]; quercetin [PMID 15221776, 15309432].
NME4 is affected by sunitinib [PMID 31533062]; temozolomide [PMID 31758290]; thapsigargin [PMID 22378314]; thimerosal [PMID 27188386]; tunicamycin [PMID 22378314]; valproic acid [PMID 23179753, 24935251, 25979313, 28001369, 29154799].